Type: synthetic organic, approved drug

Targets:
1. ATP4A (inhibitor, inhibition; pIC50 6.5; pig; PMID 20810280)
2. ATP4A (inhibitor, inhibition; pIC50 5.6; pig; PMID 35604136)

Ligand: revaprazan